Psicoselysine/Exchange in an organism that the file does not name
Subsystem of OptFlux repository model iBif452, a genome-scale metabolic model of an organism that the file does not name. It holds 1 reaction.

Boundary reactions, boundary, both ways: psicoselysine_C12H25N2O7.